Transcriptional regulation by mTORC1
Insight on Transcriptional Regulation of the Energy Sensing AMPK and Biosynthetic mTOR Pathway Genes. Abitha Sukumaran, et al. Front Cell Dev Biol. 2020;8:671. PMC7438746, F4

Transcriptional regulation by mTORC1. (a) mTORC1 regulates fatty acid synthesis by enabling SREBP1 mediated transcription. Lipin 1 inhibits SREBPs from binding to their target genes. mTORC1 phosphorylates Lipin 1 and prevents its translocation to the nucleus. S6K1 phosphorylation by mTORC1 is required for cleavage and activation of SREBP1c through a yet unknown mechanism. (b) mTORC1 phosphorylates S6K1 and activates tripartite motif-containing protein-24 (TIF24) and promotes its interaction with Pol I. Phosphorylated S6K1 also promotes the interaction of upstream binding factor (UBF) with SL1 regulating rRNA expression. mTORC1 phosphorylates MAF 1 which is a repressor of Pol III thereby controlling the expression of 5srRNA and tRNA. (c) mTORC1 phosphorylates S6K2 which interacts with nuclear receptor corepressor 1 (nCoR1) promoting its translocation to the nucleus thereby inhibiting PPARα. (d) mTORC1 phosphorylates TFEB in the surface of lysosomes promoting its binding to 14-3-3 proteins inhibiting its transport into nucleus. (e) Nuclear mTORC1 interacts with YY1 which in turn modulates the transcriptional activity of PGC1α. (f) mTORC1 phosphorylates STAT5 and promotes SREBP1 transcriptional activity. (g) mTORC1 phosphorylates STAT3 allowing transcription of STAT3 target genes. (h,i) mTORC1 regulates HIF1α and PPARƔ transcription through unknown mechanisms.

Automatic matches of the figure's words to Homo sapiens gene names (unchecked): MAF, POLI, PPARA, STAT3, HIF1A, TFEB
